diethylstilbestrol
Type: chemical
Organism: Homo sapiens
Identifier: CHEBI:41922

Targets:
1. diethylstilbestrol (chemical) up-regulates the activity of ESR1 by chemical activation. PMID 9048584
2. diethylstilbestrol (chemical) up-regulates the activity of ESR2 by chemical activation. PMID 9048584